Soluble cytochromes and functionally related electron carriers

Functional roles, each with the reactions it catalyses.

Cytochrome c552 precursor (EC 1.7.2.2)
  2 H2O + NH3 + 6 Cytochrome c3+ <=> H+ + Nitrite + 6 Cytochrome c2+ (rxn03978)

Class: Respiration